One subsystem of OptFlux repository model iLC915, a genome-scale metabolic model of Komagataella phaffii GS115: 1 reaction.

- CO2_CO2 [Golgi apparatus] ⇌ CO2_CO2 [cytoplasm]. CO2 golgi transport, no gene assigned.

Subsystem: Golgi trasnport